MNXR200566: reaction in the MetaNetX namespace

Reaction: an amide (MNXM1133980) [side 1] = an amide (MNXM1133980) [side 2]
Mass and charge balanced. Transport between compartments.
Compounds:
- an amide (MNXM1133980; metacycM:Amides), CNO*3, charge 0, SMILES [*]C(=O)N([*])[*]

The same reaction in each source database:
- MetaCyc RXN0-7245: an amide [inside] <=> an amide [outside]
